Candidate Homo sapiens genes, from OCR of the figure and alias matching: JUNB, JUN, FOSL1, FOS, FOSL2, MAPK9, FOSB, JUND

Caption: Schematic diagram showing the mechanism by which AT1R mediates pressor effect in the glutamatergic neurons of the RVLM of SIHR. Ang II triggers the activation of NADPH oxidase derived ROS-SAPK pathway via AT1R in the glutamatergic neurons of the RVLM of SIHR, then may activate activator protein (AP)-1 to evoke gene transcription and increase AT1R expression, which promotes the release of glutamate in the IML and eventually increases BP and HR.
Paper: Upregulation of AT1 Receptor Mediates a Pressor Effect Through ROS-SAPK/JNK Signaling in Glutamatergic Neurons of Rostral Ventrolateral Medulla in Rats With Stress-Induced Hypertension. Liping Jiang, et al. Front Physiol. 2018;9:1860. PMC6331519, F7
Pathway figure: Schematic diagram showing the mechanism by which AT1R mediates pressor effect in the glutamatergic neurons of the RVLM of SIHR
